Immune activation and immune imbalance induced by CORT
Corticosterone effects induced by stress and immunity and inflammation: mechanisms of communication. Jingyu Xu, et al. Front Endocrinol (Lausanne). 2025;16(NA). PMC11965140, F3

Immune activation and immune imbalance induced by CORT. CORT activates the immune system via Toll-like receptors. Innate immune cells are the first responders to CORT. The intracellular signaling pathways triggered by CORT produce two main effects, on the one hand, the secretion of pro-inflammatory factors to enhance immune activity. On the other hand, the secretion of anti-inflammatory factors to protect the cells themselves and to restrain excessive immune responses. The sustained high-level CORT further activates adaptive immune cells and expands immune activity. At this time, a large number of immune cells participate in the circumstance and transmit signals to each other through inflammatory factors. If CORT persists as an upstream signaling molecule, it will continue to deplete the immune system, leading to the exacerbation and spread of inflammation

Text mining of the figure suggests these Homo sapiens genes: CORT, CD4, NLRP3, IL1B, MTOR, CD244, CCL18, CCL17, CCL22, ATM, TREX1, IFI16, IL33
